Curated chemical-gene interactions, Comparative Toxicogenomics Database
Organism: Danio rerio

The compound affects the expression of mRNA:
- per1b (PMID 29940038)

Effects on cell and tissue processes:
- the compound affects circadian regulation of gene expression, in Embryo, Nonmammalian, Fibroblasts, Cell Line (PMID 29940038)
- [the compound affects circadian regulation of gene expression] which affects the expression of PER1B mRNA, in Embryo, Nonmammalian, Fibroblasts, Cell Line (PMID 29940038)

Compound: 2-(5-benzo(1,3)dioxol-5-yl-2-tert-butyl-3H-imidazol-4-yl)-6-methylpyridine hydrochloride (MeSH C519132)
